Text mining of the figure suggests these Homo sapiens genes: IL33, ST2, MYD88, TRAF6

Caption: The binding of IL-33 to its receptor induces the MyD88/IRAK1/IRAK4/TRAF6/NFκB- dependent signaling pathway and the TRAF6/MAPK/AP-1-dependent signaling pathway. This initiates the transcription of IL-33-responsive genes that are responsible for the development of the pathophysiological changes observed in allergic conjunctivitis. Created with biorender.com
Paper: Cytokines in Allergic Conjunctivitis: Unraveling Their Pathophysiological Roles. DeGaulle I. Chigbu, et al. Life (Basel). 2024 Mar;14(3). PMC10971254, F10
Pathway figure: Binding of IL-33 to its receptor induces the MyD88/IRAK1/IRAK4/TRAF6/NFKB- dependent signaling pathway and the TRAF6/MAPK/AP-1-dependent signaling pathway
